Equation: an alpha-D-Man-(1->2)-alpha-D-Man-(1->2)-alpha-D-Man-(1->3)-[alpha-D-Man-(1->2)-alpha-D-Man-(1->3)-[alpha-D-Man-(1->6)]-alpha-D-Man-(1->6)]-beta-D-Man-(1->4)-beta-D-GlcNAc-(1->4)-alpha-D-GlcNAc-diphospho-di-trans,poly-cis-dolichol + a di-trans,poly-cis-dolichyl beta-D-mannosyl phosphate = an alpha-D-Man-(1->2)-alpha-D-Man-(1->2)-alpha-D-Man-(1->3)-[alpha-D-Man-(1->2)-alpha-D-Man-(1->3)-[alpha-D-Man-(1->2)-alpha-D-Man-(1->6)]-alpha-D-Man-(1->6)]-beta-D-Man-(1->4)-beta-D-GlcNAc-(1->4)-alpha-D-GlcNAc-diphospho-di-trans,poly-cis-dolichol + a di-trans,poly-cis-dolichyl phosphate + H(+)
Participants:
- an alpha-D-Man-(1->2)-alpha-D-Man-(1->2)-alpha-D-Man-(1->3)-[alpha-D-Man-(1->2)-alpha-D-Man-(1->3)-[alpha-D-Man-(1->6)]-alpha-D-Man-(1->6)]-beta-D-Man-(1->4)-beta-D-GlcNAc-(1->4)-alpha-D-GlcNAc-diphospho-di-trans,poly-cis-dolichol: POLYMER:19519; formula C84H142N2O57P2(C5H8)n-1, charge (-2)(0)n-1; polymer of CHEBI:132519
- a di-trans,poly-cis-dolichyl beta-D-mannosyl phosphate: POLYMER:19501; formula C26H46O9P(C5H8)n-1, charge (-1)(0)n-1; polymer of CHEBI:58211
- an alpha-D-Man-(1->2)-alpha-D-Man-(1->2)-alpha-D-Man-(1->3)-[alpha-D-Man-(1->2)-alpha-D-Man-(1->3)-[alpha-D-Man-(1->2)-alpha-D-Man-(1->6)]-alpha-D-Man-(1->6)]-beta-D-Man-(1->4)-beta-D-GlcNAc-(1->4)-alpha-D-GlcNAc-diphospho-di-trans,poly-cis-dolichol: POLYMER:19520; formula C90H152N2O62P2(C5H8)n-1, charge (-2)(0)n-1; polymer of CHEBI:132520
- a di-trans,poly-cis-dolichyl phosphate: POLYMER:19498; formula C20H35O4P(C5H8)n-1, charge (-2)(0)n-1; polymer of CHEBI:57683
- H(+) [hydron]: CHEBI:15378; formula H, charge 1; SMILES [H+]
Status: approved, chemically balanced.

Enzymes curated in Swiss-Prot (7 proteins, 7 organisms):
- Arabidopsis thaliana (Mouse-ear cress): ALG9 (Q9FZ49; physiological direction left-to-right; experimental; PMID:20023196)
- Homo sapiens (Human): ALG9 (Q9H6U8; physiological direction left-to-right; experimental; PMID:15148656, PMID:15945070)
- Saccharomyces cerevisiae (strain ATCC 204508 / S288c) (Baker's yeast): ALG9 (P53868; physiological direction left-to-right; experimental; PMID:15987956)
- Caenorhabditis elegans: algn-9 (P54002; by similarity)
- Drosophila melanogaster (Fruit fly): Alg9 (Q9VBV8; by similarity)
- Mus musculus (Mouse): Alg9 (Q8VDI9; physiological direction left-to-right; by similarity)
- Schizosaccharomyces pombe (strain 972 / ATCC 24843) (Fission yeast): alg9 (Q9P7Q9)

Literature: PMID:15987956, PMID:19451548, PMID:20023196, PMID:15148656, PMID:15945070

Enzyme classification: EC 2.4.1.261, dolichyl-P-Man:Man8GlcNAc2-PP-dolichol alpha-1,2-mannosyltransferase
Gene Ontology function: GO:0052918 dol-P-Man:Man(8)GlcNAc(2)-PP-Dol alpha-1,2-mannosyltransferase activity
Cross-references: MetaCyc RXN-5469; KEGG R06261
Rhea entry RHEA:29539.
